SF3A2
Type: protein
Organism: Homo sapiens
Identifier: Q15428
Protein name: Splicing factor 3A subunit 2

Targets:
- SF3A2 is a component of SF3a (complex). PMID 8349644
- SF3A2 is a component of U2 snRNP complex (complex). PMID 30765414